Relations of Homo sapiens CCDC73 in Comparative Toxicogenomics Database, through Pathway Commons
Gene-to-gene relations here were derived automatically, often by joining two papers through a shared chemical. They need not mean that one gene acts on the other.

CCDC73 is affected by 4,4'-sulfonyldiphenol [PMID 31601247]; CGP 52608 [PMID 28238834]; aflatoxin B1 [PMID 27153756]; benzo[a]pyrene [PMID 30157460]; benzo[e]pyrene [PMID 30157460]; methapyrilene [PMID 30157460]; sodium arsenite [PMID 34032870]; valproic acid [PMID 29154799].
CCDC73 is in a complex with RORA.